Relations of Homo sapiens KL in Recon X, through Pathway Commons
These relations were computed from reaction records, so a cited paper may support only one of the underlying steps.

KL catalyses a step that follows the step catalysed by AKR1A1 [PMID 1748675, 10191290, 10690708, 11087858, 11818531]; MIOX [PMID 10191290, 10690708, 11087858, 11818531, 15504367]; SLC17A5 [PMID 2768261, 10191290, 10581036, 10690708, 11087858, 11818531]; UGT1A1 [PMID 10191290, 10690708, 11087858, 11818531].
KL catalyses a step that precedes the step catalysed by AKR1A1 [PMID 1748675, 10191290, 10690708, 11087858, 11818531]; SLC17A5 [PMID 2768261, 10191290, 10581036, 10690708, 11087858, 11818531]; UGT1A1 [PMID 10191290, 10690708, 11087858, 11818531].
KL controls consumption of D-glucuronate [PMID 10191290, 10690708, 11087858, 11818531].
KL controls production of D-glucuronate [PMID 10191290, 10690708, 11087858, 11818531].